Organism: Homo sapiens
Source: miRTarBase
Content: experimentally tested microRNA to target interactions; genes are those of the organism named

Weak evidence from HITS-CLIP, PMID 19536157 (3):
CDH7, HEY2, HOXC8

Weak evidence from HITS-CLIP, PMID 23313552 (3):
- GARIN1A (golgi associated RAB2 interactor 1A)
- REPIN1 (replication initiator 1)
- WDR83OS (WD repeat domain 83 opposite strand)

Weak evidence from HITS-CLIP, PMID 23824327 (6):
- WDR26 (WD repeat domain 26)
- GRN (granulin precursor)
- NRXN1 (neurexin 1)
- GGCX (gamma-glutamyl carboxylase)
- CD86 (CD86 molecule)
- EIF2S1 (eukaryotic translation initiation factor 2 subunit alpha)

Weak evidence from HITS-CLIP, PMID 27418678 (1):
- ST18 (ST18 C2H2C-type zinc finger transcription factor)

Weak evidence from PAR-CLIP, PMID 20371350 (3):
CEP97, PTAR1, ZNF83

Weak evidence from PAR-CLIP, PMID 21572407 (3):
- CA8 (carbonic anhydrase 8 (inactive))
- DDAH1 (dimethylarginine dimethylaminohydrolase 1)
- PVR (PVR cell adhesion molecule)

Weak evidence from PAR-CLIP, PMID 22012620 (4):
- TMEM135 (transmembrane protein 135)
- SOD2 (superoxide dismutase 2)
- TXLNG (taxilin gamma)
- HPSE (heparanase)

Weak evidence from PAR-CLIP, PMID 22100165 (3):
- PCDHA6 (protocadherin alpha 6)
- FCAMR (Fc alpha and mu receptor)
- CRYZ (crystallin zeta)

Weak evidence from PAR-CLIP, PMID 23446348 (2):
NAGK ZNF772

Weak evidence from PAR-CLIP, PMID 23592263 (9):
ZBTB35, KDM5B, STYX, PLXND1, MKLN1, VPS28, RDH10, TPM4, STOML3

Weak evidence from PAR-CLIP, PMID 26701625 (5):
- EIF4H (eukaryotic translation initiation factor 4H)
- ELK4 (ETS transcription factor ELK4)
- FRYL (FRY like transcription coactivator)
- HDGF (heparin binding growth factor)
- NPLOC4 (NPL4 homolog, ubiquitin recognition factor)

Weak evidence from PAR-CLIP, PMID 27292025 (1):
NACC1

microRNA: hsa-miR-376b-5p
